Organism: Laribacter hongkongensis (strain HLHK9)

Sub-pathway: L-arginine from L-ornithine and carbamoyl phosphate
Step 2 of 3: Argininosuccinate synthase, gene argG (LHK_02172), UniProt C1D9Q4, EC 6.3.4.5
  L-citrulline + L-aspartate + ATP = 2-(N(omega)-L-arginino)succinate + AMP + diphosphate + H(+) [RHEA:10932]
  Location: Cytoplasm
  Evidence for the pathway: by sequence model
Step 3 of 3: Argininosuccinate lyase, gene argH (LHK_03122), UniProt C1D665, EC 4.3.2.1
  2-(N(omega)-L-arginino)succinate = fumarate + L-arginine [RHEA:24020]
  Location: Cytoplasm
  Evidence for the pathway: by sequence model

Sub-pathway: N(2)-acetyl-L-ornithine from L-glutamate
Step 3 of 4: N-acetyl-gamma-glutamyl-phosphate reductase, gene argC (LHK_00937), UniProt C1D5B2, EC 1.2.1.38
  N-acetyl-L-glutamate 5-semialdehyde + phosphate + NADP(+) = N-acetyl-L-glutamyl 5-phosphate + NADPH + H(+) [RHEA:21588]
  Location: Cytoplasm
  Function: Catalyzes the NADPH-dependent reduction of N-acetyl-5-glutamyl phosphate to yield N-acetyl-L-glutamate 5-semialdehyde.
  Evidence for the pathway: by sequence model

Pathway: L-arginine biosynthesis (amino-acid biosynthesis) in Laribacter hongkongensis (strain HLHK9).
